# PDE3A (phosphodiesterase 3A)

Organism: Homo sapiens
Source: CollecTRI2
Regulator class: DNA-binding transcription factor
Content: signed links from curated resources and from text mining of abstracts (ExTRI2); counts in brackets are statements of an increase or a decrease

Activated targets (10):
- PRKAA2 (protein kinase AMP-activated catalytic subunit alpha 2): ExTRI2; PMID 32914566
- GPR3 (G protein-coupled receptor 3): ExTRI2; PMID 16229830
- FOS (Fos proto-oncogene, AP-1 transcription factor subunit): ExTRI2; PMID 7572198
- CDKN1A (cyclin dependent kinase inhibitor 1A): ExTRI2; PMID 21632535
- SLFN12 (schlafen family member 12): ExTRI2 (2 up, 0 down); PMID 35714590, 31598394
- ARFGEF1 (ARF guanine nucleotide exchange factor 1): ExTRI2; PMID 19332778
- PPM1D (protein phosphatase, Mg2+/Mn2+ dependent 1D): ExTRI2; PMID 21632535
- ODC1 (ornithine decarboxylase 1): ExTRI2; PMID 171652
- GPR12 (G protein-coupled receptor 12): ExTRI2; PMID 16229830
- BCL2 (BCL2 apoptosis regulator): ExTRI2; PMID 17332439

Repressed targets (7):
- ATP2A2 (ATPase sarcoplasmic/endoplasmic reticulum Ca2+ transporting 2): ExTRI2 (0 up, 5 down); PMID 36876489, 25593322
- CAMP (cathelicidin antimicrobial peptide): ExTRI2 (0 up, 2 down); PMID 11916944, 15254586
- CREM (cAMP responsive element modulator): ExTRI2 (1 up, 4 down); PMID 16186489, 17332439
- MSLN (mesothelin): ExTRI2; PMID 15254586
- PLK1 (polo like kinase 1): ExTRI2 (0 up, 2 down); PMID 21099356
- POU5F1 (POU class 5 homeobox 1): ExTRI2; PMID 31871268
- TAT (tyrosine aminotransferase): ExTRI2; PMID 21660

Targets with no sign in the literature, given a positive sign by the database's default rules (7):
- ARF1 (ARF GTPase 1): ExTRI2; PMID 19332778
- CCNB1 (cyclin B1): ExTRI2; PMID 36125973
- GFAP (glial fibrillary acidic protein): ExTRI2; PMID 28583195
- ICAM1 (intercellular adhesion molecule 1): ExTRI2; PMID 28583195
- MIR222 (microRNA 222): ExTRI2; PMID 30603956
- PDE3B (phosphodiesterase 3B): ExTRI2; PMID 10679291
- TGFB1 (transforming growth factor beta 1): ExTRI2; PMID 30080287
